1-Naphthylhydroxylamine (cpd10486) in ModelSEED biochemistry

formula C10H9NO, charge 0, mass 159.0; SMILES ONc1cccc2ccccc12; InChIKey CWFINLADSFPMHF-UHFFFAOYSA-N

Synonyms: N-Hydroxy-1-aminonaphthalene

KEGG C14789

Formed in:
- 2 H+ + 1-Nitrosonaphthalene <=> 1-Naphthylhydroxylamine (rxn04836)
- 1-Naphthylamine => 1-Naphthylhydroxylamine (rxn04837)